tricarbonyldichlororuthenium (II) dimer
Mus musculus, Comparative Toxicogenomics Database, MeSH C447082

Tricarbonyldichlororuthenium (II) dimer affects the expression of:
- Cnr2, Hmox1, Nos1, Nos2, Oprm1 (PMID 23358127)

Tricarbonyldichlororuthenium (II) dimer affects the expression of protein:
- Hmox1, Itgam, Nos1, Nos2 (PMID 22928017)

Tricarbonyldichlororuthenium (II) dimer results in increased phosphorylation of protein:
- Mapk1, Mapk3 (PMID 15876423)

Tricarbonyldichlororuthenium (II) dimer results in increased expression of protein:
- Hmox1 (PMID 15876423)

Interactions in context:
- tricarbonyldichlororuthenium (II) dimer inhibits the reaction [Doxorubicin results in increased activity of CASP3 protein] (PMID 21443895)
- tricarbonyldichlororuthenium (II) dimer inhibits the reaction [Lipopolysaccharides results in increased expression of CCR7 mRNA] (PMID 33049506)
- tricarbonyldichlororuthenium (II) dimer inhibits the reaction [Lipopolysaccharides results in increased expression of CD40 mRNA] (PMID 33049506)
- tricarbonyldichlororuthenium (II) dimer inhibits the reaction [Lipopolysaccharides results in increased expression of CD80 mRNA] (PMID 33049506)
- tricarbonyldichlororuthenium (II) dimer inhibits the reaction [Lipopolysaccharides results in increased expression of CD83 mRNA] (PMID 33049506)
- tricarbonyldichlororuthenium (II) dimer inhibits the reaction [Lipopolysaccharides results in increased expression of CD86 mRNA] (PMID 33049506)
- tricarbonyldichlororuthenium (II) dimer inhibits the reaction [TGFB1 protein results in increased expression of COL1A1 mRNA] (PMID 21216973)
- [tricarbonyldichlororuthenium (II) dimer co-treated with Doxorubicin] results in increased expression of HIF1A mRNA (PMID 21443895)
- NOS2 protein affects the reaction [tricarbonyldichlororuthenium (II) dimer affects the expression of HMOX1 protein] (PMID 22928017)
- [tricarbonyldichlororuthenium (II) dimer co-treated with Lipopolysaccharides] results in increased expression of HMOX1 protein (PMID 33049506)
- tricarbonyldichlororuthenium (II) dimer inhibits the reaction [Doxorubicin results in decreased expression of HMOX1 mRNA] (PMID 21443895)
- tricarbonyldichlororuthenium (II) dimer inhibits the reaction [Lipopolysaccharides results in increased expression of IL12B mRNA] (PMID 33049506)
- tricarbonyldichlororuthenium (II) dimer inhibits the reaction [Lipopolysaccharides results in increased expression of IL1B mRNA] (PMID 33049506)
- tricarbonyldichlororuthenium (II) dimer inhibits the reaction [Lipopolysaccharides results in increased expression of IL23A mRNA] (PMID 33049506)
- tricarbonyldichlororuthenium (II) dimer inhibits the reaction [Lipopolysaccharides results in increased secretion of IL23A protein] (PMID 33049506)
- tricarbonyldichlororuthenium (II) dimer inhibits the reaction [Ethanol results in increased expression of IL6 mRNA] (PMID 23994557)
- tricarbonyldichlororuthenium (II) dimer inhibits the reaction [Ethanol results in increased expression of IL6 protein] (PMID 23994557)
- tricarbonyldichlororuthenium (II) dimer inhibits the reaction [Lipopolysaccharides results in increased expression of IL6 mRNA] (PMID 33049506)
- tricarbonyldichlororuthenium (II) dimer inhibits the reaction [Lipopolysaccharides results in increased secretion of IL6 protein] (PMID 33049506)
- NOS2 protein affects the reaction [tricarbonyldichlororuthenium (II) dimer affects the expression of ITGAM protein] (PMID 22928017)
- NOS2 protein affects the reaction [tricarbonyldichlororuthenium (II) dimer affects the expression of NOS1] (PMID 22928017)
- tricarbonyldichlororuthenium (II) dimer inhibits the reaction [Doxorubicin results in increased expression of NOS2 mRNA] (PMID 21443895)
- tricarbonyldichlororuthenium (II) dimer inhibits the reaction [Ethanol results in increased expression of TNF mRNA] (PMID 23994557)
- tricarbonyldichlororuthenium (II) dimer inhibits the reaction [Ethanol results in increased expression of TNF protein] (PMID 23994557)
- tricarbonyldichlororuthenium (II) dimer inhibits the reaction [Lipopolysaccharides results in increased secretion of TNF protein] (PMID 33049506)
- [tricarbonyldichlororuthenium (II) dimer co-treated with Doxorubicin] results in increased expression of VEGFA mRNA (PMID 21443895)

Effects on cell and tissue processes:
- tricarbonyldichlororuthenium (II) dimer inhibits the reaction [Hydrogen Peroxide results in decreased cell population proliferation], in Pulmonary Alveoli, Epithelial Cells, Cell Line (PMID 22138401)
- tricarbonyldichlororuthenium (II) dimer inhibits the reaction [TGFB1 protein results in increased collagen biosynthetic process], in NIH 3T3 Cells (PMID 21216973)
- tricarbonyldichlororuthenium (II) dimer inhibits the reaction [Ethanol results in decreased glutathione biosynthetic process], in Liver (PMID 23994557)
- tricarbonyldichlororuthenium (II) dimer inhibits the reaction [Ethanol results in decreased superoxide dismutase activity], in Liver (PMID 23994557)
